Relations of Homo sapiens PUF60 in Comparative Toxicogenomics Database, through Pathway Commons
This database curates links between chemicals and genes. Its gene-to-gene pairs are inferred by rule, often only because both genes are linked to the same chemical, so the cited papers may not show a direct effect.

PUF60 has its state changed by ABCB1 [PMID 25728017, 28903495]; ADIPOQ [PMID 19081562, 27156127]; AKR1C3 [PMID 19010312, 20036328, 27156127]; ALAD [PMID 16341691, 19515364, 20510440, 28903495, 30025905, 30081045]; ALDH2 [PMID 28212632, 28903495]; AQP7 [PMID 11972053, 32406909]; AQP9 [PMID 11972053, 19341753, 32406909]; AS3MT [PMID 28537708, 32406909]; BACH1 [PMID 28903495, 36096218]; BMP15 [PMID 22366471, 27156127]; BMP2 [PMID 23313114, 27156127]; CGA [PMID 19501113, 20378682, 22451503, 27156127]; CGB3 [PMID 8263139, 18191855, 19368227, 20130263, 22429990, 22461451 and 2 more]; CGB5 [PMID 8263139, 18191855, 19368227, 20130263, 22429990, 22461451 and 2 more]; CGB8 [PMID 8263139, 18191855, 19368227, 20130263, 22429990, 22461451 and 2 more]; COMT [PMID 15288375, 27156127]; CTSL [PMID 23968587, 32406909]; CYP19A1 [PMID 9435150, 16024248, 16030167, 16054388, 16569475, 21259292 and 4 more]; CYP1A1 [PMID 27156127, 31374317]; CYP2C19 [PMID 9714305, 27156127]; ESR1 [PMID 16061840, 27156127]; ESRRA [PMID 20351196, 27156127]; FGF8 [PMID 27156127]; FGF9 [PMID 22798350, 27156127]; FSHB [PMID 8263139, 17028438, 18535249, 19081562, 19501113, 22067323 and 12 more].
PUF60 has its state changed by GCLM [PMID 25728017, 28903495]; GDF9 [PMID 22366471, 27156127]; GSTO1 [PMID 16930657, 32406909]; GSTT1 [PMID 25728017, 28903495]; HECTD4 [PMID 28212632, 28903495]; HSD17B1 [PMID 16054388, 18855374, 27156127]; HSD17B12 [PMID 16166196, 17280614, 17641292, 27156127]; HSD17B2 [PMID 16054388, 27156127]; HSD17B4 [PMID 16054388, 27156127]; HSD17B7 [PMID 16054388, 27156127]; IGF1 [PMID 17656051, 19081562, 21239528, 21315524, 22798350, 23152920 and 2 more]; IGF2 [PMID 24055520, 27156127]; LHB [PMID 8263139, 19394185, 23433069, 27156127]; MT2A [PMID 22005883, 28903495]; MYL2 [PMID 28212632, 28903495]; NAMPT [PMID 23315983, 27156127]; OGA; PNP [PMID 12928150, 19248796, 32406909]; PRL [PMID 2943108, 12650681, 27156127]; SLC11A2 [PMID 25483413, 28903495]; SLC4A7 [PMID 17687451, 28903495]; SLCO1B1 [PMID 16479312, 32406909]; STIM1 [PMID 24953315, 28903495]; SULT1E1 [PMID 27156127]; TGFB1 [PMID 18635743, 27156127].
PUF60 has its state changed by TNF [PMID 16030167, 27156127]; TRPC1 [PMID 24953315, 28903495]; VDR [PMID 19515364, 20692022, 23433214, 28903495].
PUF60 is affected by 17beta-estradiol [PMID 27156127]; 2,4,6-tribromophenol [PMID 31675489]; 2,4-dibromophenyl 2,4,6-tribromophenyl ether [PMID 31675489]; 2-methylcholine [PMID 21179406]; 3,3',5,5'-tetrabromobisphenol A [PMID 31675489]; Arsenic [PMID 25304211]; Arsenic Trioxide [PMID 20458559]; Bisphenol B [PMID 34186270]; CGP 52608 [PMID 28238834]; FR900359 [PMID 37730182]; N(alpha)-methyl-L-tryptophan [PMID 31054353]; Selenium [PMID 19244175]; Vitamin E [PMID 19244175]; acrolein [PMID 32699268]; alpha-pinene [PMID 32699268]; arsenite(3-) [PMID 32406909]; benzatropine [PMID 34122009]; benzo[a]pyrene [PMID 27901495]; bisphenol F [PMID 34186270]; cyclosporin A [PMID 25562108]; decabromodiphenyl ether [PMID 31675489]; doxorubicin [PMID 29803840]; enzyme inhibitor [PMID 23301498]; hydralazine [PMID 17183730]; ivermectin [PMID 32959892].
PUF60 is affected by lead(0) [PMID 28903495]; menadione [PMID 20044591]; ozone [PMID 32699268]; paracetamol [PMID 26690555]; ribonucleotide; sodium arsenite [PMID 34032870]; valproic acid [PMID 17183730, 25979313]; volatile organic compound [PMID 32699268].
PUF60 is in a complex with ESR1; G3BP1; RORA.